# URA7, CTP synthase URA7 (Saccharomyces cerevisiae S288c)

Lipid-related gene in the LIPID MAPS Proteome Database (LMP006842). Gene ID 852241. UniProt P28274.

Synonyms: -
EC Number: 6.3.4.2
Biophysicochemical Properties: Kinetic parameters: KM=60 uM for UTP {ECO:0000269 PubMed:8075080}; KM=0.9 mM for ATP {ECO:0000269 PubMed:8075080}; KM=0.4 mM for L-glutamine {ECO:0000269 PubMed:8075080}; pH dependence: Optimum pH is 8.0. {ECO:0000269 PubMed:8075080};
Biophysicochemical Properties: Kinetic parameters: KM=60 uM for UTP ; KM=0.9 mM for ATP ; KM=0.4 mM for L-glutamine ; pH dependence: Optimum pH is 8.0. ;
Catalytic Activity: ATP + UTP + L-glutamine = ADP + phosphate + CTP + L-glutamate.
Enzyme Regulation: Activated by GTP and inhibited by CTP
Enzyme Regulation: Activated by GTP and inhibited by CTP. {ECO:0000269 PubMed:8075080}.
Function: Catalyzes the ATP-dependent amination of UTP to CTP with either L-glutamine or ammonia as the source of nitrogen.
Pathway: Pyrimidine metabolism; CTP biosynthesis via de novo pathway; CTP from UDP: step 2/2.
Similarity: Belongs to the CTP synthase family
Similarity: Belongs to the CTP synthase family. {ECO:0000305}.
Similarity: Contains 1 glutamine amidotransferase type-1 domain
Similarity: Contains 1 glutamine amidotransferase type-1 domain. {ECO:0000255 PROSITE-ProRule:PRU00605}.
Subunit: Homodimer. Oligomerizes to a tetramer in the presence of its substrates UTP and ATP
Subunit: Homodimer. Oligomerizes to a tetramer in the presence of its substrates UTP and ATP. {ECO:0000269 PubMed:8075080}.
KEGG pathways: Metabolic pathways; Pyrimidine metabolism; Pyrimidine ribonucleotide biosynthesis, UMP => UDP/UTP,CDP/CTP
BioCyc pathways: de novo biosynthesis of pyrimidine ribonucleotides; superpathway of pyrimidine ribonucleotides de novo biosynthesis; and CTP de novo biosynthesis
Reactome pathways: Metabolism; Metabolism of nucleotides; Synthesis and interconversion of nucleotide di- and triphosphates
GO function: ATP binding (IEA); CTP synthase activity (IDA)
GO process: CTP biosynthetic process (IDA); 'de novo' CTP biosynthetic process (IEA); glutamine metabolic process (IEA); phospholipid biosynthetic process (IMP); pyrimidine nucleobase biosynthetic process (IMP)
GO component: cytoophidium (IDA)
Domains: CTP_synthase; CTP_synthase_N; Class I glutamine amidotransferase-like; Glutamine amidotransferase; P-loop containing nucleoside triphosphate hydrolase